MNXR155439: Cysteinylglycine Dipeptidase

Reaction: glycine + 5-S-Cysteinyldopa = 5-S-Cysteinylglycine Dopa + H2O
Mass and charge balanced.
Compounds:
- glycine (MNXM29; chebi:57305), C2H5NO2, charge 0, SMILES [NH3+]CC(=O)[O-]
- 5-S-Cysteinyldopa (MNXM744478; biggM:CE1261), C12H16N2O6S, charge 0, SMILES [NH3+][C@H](CC1=CC(SC[C@H]([NH3+])C(=O)[O-])=C(O)C(O)=C1)C(=O)[O-]
- 5-S-Cysteinylglycine Dopa (MNXM744454; biggM:5cysgly34dhphe), C14H19N3O7S, charge 0, SMILES NC(CSC1=C(O)C(O)=CC(C[C@H](N)C(=O)O)=C1)C(=O)NCC(=O)O
- H2O (WATER; mnx:WATER), H2O, charge 0, SMILES [H]O[H]

The same reaction in each source database:
- BiGG CYSGLYPTASEe_1 (Cysteinylglycine Dipeptidase): Glycine + 5-S-Cysteinyldopa = H2O H2O + 5-S-Cysteinylglycine Dopa
- VMH CYSGLYPTASEe_1: Water + 5-S-Cysteinylglycine Dopa => Glycine + 5-S-cysteinyldopa
